Reaction: 1,2-Diacyl-sn-glycerol(16:0/16:1(9Z)) (MNXM1091511) + Phosphatidylcholine(16:1(9Z)/16:1(9Z)) (MNXM1093732) = 1-16:1(9Z)-2-lysophosphatidylcholine (MNXM1091650) + Triacylglycerol (16:0/16:1(9Z)/16:1(9Z)) (MNXM1094177)
Not balanced or not checked.
Compounds:
- 1,2-Diacyl-sn-glycerol(16:0/16:1(9Z)) (MNXM1091511; biggM:12dgr1601619Z)
- Phosphatidylcholine(16:1(9Z)/16:1(9Z)) (MNXM1093732; biggM:pc161)
- 1-16:1(9Z)-2-lysophosphatidylcholine (MNXM1091650; biggM:1agpc161)
- Triacylglycerol (16:0/16:1(9Z)/16:1(9Z)) (MNXM1094177; biggM:tag1601619Z1619Z)

The same reaction in each source database:
- BiGG: 1-16:1(9Z)-2-lysophosphatidylcholine + Triacylglycerol (16:0/16:1(9Z)/16:1(9Z)) = 1,2-Diacyl-sn-glycerol(16:0/16:1(9Z)) + Phosphatidylcholine(16:1(9Z)/16:1(9Z))

Names: Phospholipid: diacylglycerol acyltransferase (16:0/16:1(9Z)/16:1(9Z))

Source identifiers: BiGG PLDAGAT_PALM_HDE_HDE_PC_3_c
MetaNetX MNXR161998
